CDIN1 (chromosome 15 open reading frame 41)
Signalling relations curated in SPIKE. Organism: Homo sapiens.

- Interacts with: ASF1B (Y2H) [PMID 17145710, 17353931]